XB-ART-57508: Periodic albinism of a widely used albino mutant of Xenopus laevis caused by deletion of two exons in the Hermansky-Pudlak syndrome type 4 gene. PMID:33147376.
GO-CAM causal activity model. Organism: Xenopus laevis.

Steps, upstream to downstream:
1. activity of hps4.L [PMID 33147376]
   is causally upstream of or within step 2 (positive regulation of compound eye pigmentation) [PMID 33147376]

2. positive regulation of compound eye pigmentation
   occurs in: retinal pigment epithelial cell [PMID 33147376]

Gene products: hps4.L